Data on one enzyme class from the literature (BRENDA) (part 9 of 12)
Reaction: acetyl-CoA + a malonyl-[acyl-carrier protein] = an acetoacetyl-[acyl-carrier protein] + CoA + CO2

Variants (continued):
- F87T (coexpression of the enzyme in Arabidopsis thaliana plastids with Ser325Thr/Gln481Lys mutated polyhydroxyalkanoate synthase from Pseudomonas sp. 61-3, along with the beta-ketothiolase PhaA and acetoacetyl-CoA reductase PhaB from Ralstonia eutropha for successful production of short-chain-length/medium-chain-length polyhydroxyalkanoates in the transgenic plant plastids, expression of the engineered fabH gene in the plastid leads to an increase in the amount of the SCL monomer, 3-hydroxybutyrate, incorporated into polyhydroxyalkanoates, and contributes to supply of medium-chain-length monomers for polyhydroxyalkanoate production, overview); Escherichia coli [Matsumoto 2009]
- F87T (site-directed mutagenesis, coexpression of the mutant enzyme with the phaC gene from Aeromonas caviae in a recombinant strain confers the ability to synthesize polyhydroxyalkanoates, coexpression of the mutant with gene phaC1 from Pseudomonas sp. strain 61-3 in Escherichia coli confers the ability to synthesize polyhydroxyalkanoates, overview); Escherichia coli [Nomura 2004]
- F87T/H244A (H244 plays a key role in stabilizing the oxyanion generated in the condensation reaction through hydrogen bonding); Escherichia coli [Mueller 2012]
- F87V (site-directed mutagenesis, coexpression of the mutant enzyme with the phaC gene from Aeromonas caviae in a recombinant strain confers the ability to synthesize polyhydroxyalkanoates, coexpression of the mutant with gene phaC1 from Pseudomonas sp. strain 61-3 in Escherichia coli does not confer the ability to synthesize polyhydroxyalkanoates, overview); Escherichia coli [Nomura 2004]
- F87W (site-directed mutagenesis, coexpression of the mutant enzyme with the phaC gene from Aeromonas caviae in a recombinant strain confers the ability to synthesize polyhydroxyalkanoates, coexpression of the mutant with gene phaC1 from Pseudomonas sp. strain 61-3 in Escherichia coli confers the ability to synthesize polyhydroxyalkanoates, overview); Escherichia coli [Nomura 2004]
- F87Y (site-directed mutagenesis, coexpression of the mutant enzyme with the phaC gene from Aeromonas caviae in a recombinant strain confers the ability to synthesize polyhydroxyalkanoates, coexpression of the mutant with gene phaC1 from Pseudomonas sp. strain 61-3 in Escherichia coli confers the ability to synthesize polyhydroxyalkanoates, overview); Escherichia coli [Nomura 2004]
- H244A (H244 plays a key role in stabilizing the oxyanion generated in the condensation reaction through hydrogen bonding, in the mutant stabilization is reduced inhibiting the condensation reaction, leading to an increase in transacylase activity, allowing larger substrates to be subjected to acyl-ACP to acyl-CoA transacylation); Escherichia coli [Mueller 2012]
- H244A (site-directed mutagenesis, the mutant enzyme shows strongly reduced condensation and decarboxylation activities, but 6fold increased transacylation activity compared to the wild-type enzyme); Escherichia coli [Davies 2000]
- H244A/N274A (N274 and H244 play key roles in stabilizing the oxyanion generated in the condensation reaction through hydrogen bonding); Escherichia coli [Mueller 2012]
- H258A (site-directed mutagenesis, the mutant shows 0.46% of wild-type enzyme condensation activity, and 0.68% of wild-type malonyl-ACP decarboxylation activity); Mycobacterium tuberculosis [Brown 2005]
- H261A (site-directed mutagenesis, the mutant enzyme loses all condensing activity); Cuphea wrightii [Abbadi 2000a]
- H261R (site-directed mutagenesis, the mutant enzyme shows reduced condensing activity compared to the wild-type enzyme); Cuphea wrightii [Abbadi 2000a]
- N274A (N274 plays a key role in stabilizing the oxyanion generated in the condensation reaction through hydrogen bonding); Escherichia coli [Mueller 2012]
- N274A (site-directed mutagenesis, the mutant enzyme shows strongly reduced condensation and decarboxylation activities, but about 20% increased transacylation activity compared to the wild-type enzyme); Escherichia coli [Davies 2000]
- N289A (site-directed mutagenesis, the mutant shows 0.51% of wild-type enzyme condensation activity, and 2.24% of wild-type malonyl-ACP decarboxylation activity); Mycobacterium tuberculosis [Brown 2005]
- N291D (site-directed mutagenesis, the mutant enzyme shows reduced activity and reduced sensitivity to decanoyl-ACP inhibition compared to the wild-type); Cuphea wrightii [Abbadi 2000b]
- R150A (site-directed mutagenesis, the mutant enzyme shows reduced condensing activity compared to the wild-type enzyme); Cuphea wrightii [Abbadi 2000a]
- R161A (site-directed mutagenesis, the mutant shows 69.7% of wild-type enzyme condensation activity, and 8.7% of wild-type malonyl-ACP decarboxylation activity); Mycobacterium tuberculosis [Brown 2005]
- R266A (site-directed mutagenesis, the mutant enzyme shows reduced condensing activity compared to the wild-type enzyme); Cuphea wrightii [Abbadi 2000a]
- R306A (site-directed mutagenesis, the mutant enzyme shows highly reduced condensing activity compared to the wild-type enzyme); Cuphea wrightii [Abbadi 2000a]
- R46A (site-directed mutagenesis, the mutant shows 7.3% of wild-type enzyme condensation activity, and 0.79% of wild-type malonyl-ACP decarboxylation activity); Mycobacterium tuberculosis [Brown 2005]
- R46A/R161A (site-directed mutagenesis, the mutant shows 0.31% of wild-type enzyme condensation activity, and 5.1% of wild-type malonyl-ACP decarboxylation activity); Mycobacterium tuberculosis [Brown 2005]
- T45A (the mutant exhibits slightly decreased transacylation, malonyl-AcpM decarboxylation, and condensing activities compared to the wild-type protein); Mycobacterium tuberculosis [Veyron-Churlet 2009]
- T45D (the mutant exhibits markedly decreased transacylation, malonyl-AcpM decarboxylation, and condensing activities compared to the wild-type protein); Mycobacterium tuberculosis [Veyron-Churlet 2009]
- T97F (site-directed mutagenesis, the mutant shows 0.47% of wild-type enzyme condensation activity, and 0.84% of wild-type malonyl-ACP decarboxylation activity); Mycobacterium tuberculosis [Brown 2005]
- W42A (site-directed mutagenesis, the mutant shows 21.6% of wild-type enzyme condensation activity, and 30.1% of wild-type malonyl-ACP decarboxylation activity); Mycobacterium tuberculosis [Brown 2005]
- W42A/R161A (site-directed mutagenesis, the mutant shows 0.24% of wild-type enzyme condensation activity, and 9.7% of wild-type malonyl-ACP decarboxylation activity); Mycobacterium tuberculosis [Brown 2005]

Subunits:
- FabH has a catalytic triad of Cys112/His244/Asn274; Staphylococcus aureus, Escherichia coli, Pseudomonas aeruginosa, Bacillus subtilis [Wang 2013]
- noncovalent homodimer by dynamic light scattering; Escherichia coli [Khandekar 2000]
- secondary structure elements of the FabH protein, comparison with the enzyme from Enterococcus faecalis, overview; Streptococcus gordonii [Shamim 2015]
- structural details of the dimer interface region by means of computational modeling, including molecular dynamics simulations, detailed overview. Residues required for intersubunit stability are Phe87 and its complementary residues from the adjacent monomer, Thr190, Leu191, Pro192, Asn193. The active site is composed of a catalytic triad formed by residues, Cys112, His244, and Asn274. Residue Cys112 is involved in acetyl transfer, while His244 and Asn274 play an active role in decarboxylation. Residues His244 and Asn274 are present close to Cys112 in the long active site tunnel. Cysteine 112 lies on the bottom of the active-site tunnel, the entrance of which is flanked by residues Trp32 and Arg151; Escherichia coli [Ramamoorthy 2013]
- structure-function relationship, overview; Xanthomonas oryzae pv. oryzae [Huynh 2009]
- the enzyme shows a condensing enzyme fold; Escherichia coli [Qiu 1999]
- three-dimensional structure analysis, the enzyme contains a large solvent-accessible channel in the dimer interface as well as two cis-peptides, cis-Pro88 and cis-Phe308, in two of the disordered loops, structural instability; Escherichia coli [Qiu 2001]
- two thirds of the monomer are a highly structured alpha/beta motif, secondary structure, overview; Escherichia coli [Davies 2000]
- x * 33517, DNA sequence calculation, x * 34800, recombinant enzyme, SDS-PAGE; Escherichia coli K-12 [Tsay 1992]
- x * 34000, SDS-PAGE; Escherichia coli [Cao 2016]
- x * 34000, recombinant detagged enzyme, SDS-PAGE; Streptococcus pneumoniae [Khandekar 2001]
- x * 35000, recombinant His-tagged enzyme, SDS-PAGE; Xanthomonas oryzae pv. oryzae [Huynh 2009]
- x * 39000, His6-tagged enzyme, SDS-PAGE; Streptomyces pactum [Abugrain 2017]
- x * 39800, SDS-PAGE, His-tagged recombinant protein; Bacillus subtilis [Choi 2000c]
- x * 42000, about, amino acid sequence calculation, isozyme KAS III-1, x * 43000, about, amino acid sequence calculation, isozyme KAS III-2; Cuphea hookeriana [Dehesh 2001]
- x * 42480, calculated; Helianthus annuus [Gonzalez-Mellado 2010]
- x * 42700, SDS-PAGE, His-tagged recombinant protein; Bacillus subtilis [Choi 2000c]
- x * 43000, recombinant His-tagged enzyme, SDS-PAGE; Mycobacterium tuberculosis [Choi 2000b]
- dimer; Escherichia coli [Davies 2000]
- dimer (2 * 33516, amino acid sequence calculation, 2 * 33889, selenomethionine-labeled recombinant enzyme, mass spectrometry); Escherichia coli [Khandekar 2000]
- dimer (2 * 36000, recombinant enzyme, SDS-PAGE and gel filtration); Staphylococcus aureus [Qiu 2005]
- dimer (2 * 37000, recombinant His-tagged enzyme, SDS-PAGE); Streptomyces glaucescens [Han 1998]
- dimer (2 * 37000, recombinant enzyme, SDS-PAGE); Staphylococcus aureus [He 2002]
- dimer (2 * 40500, SDS-PAGE); Spinacia oleracea [Clough 1992]
- dimer (2 * 42000, about, DNA sequence calculation); Pisum sativum [Jones 2003]
- dimer (dimer packing analysis from crystal structure); Mycobacterium tuberculosis [Musayev 2005]
- dimer (the YpFabH monomer contains 10 alpha-helices and 14 beta-strands, the core motif of YpFabH contains a characteristic thiolase fold, monomer interaction analysis, dimer interface structure, and structure comparison with FabF, EC 2.3.1.179); Yersinia pestis [Nanson 2015]
- heterodimer (1 * 40200 + 1 * 29300, subunits LstA and LstB); Streptomyces toxytricini [Zhang 2019]
- homodimer (2 * 35000, structural details of the dimer interface region by means of computational modeling, including molecular dynamics simulations, overview); Escherichia coli [Ramamoorthy 2013]
- homodimer (crystal structure analysis); Micrococcus luteus [Pereira 2012]
- monomer (1 * 37189, recombinant enzyme, mass spectrometry); Streptomyces peucetius [Bao 1999]

Molecular weight:
- 33516 Da (2 * 33516, amino acid sequence calculation, 2 * 33889, selenomethionine-labeled recombinant enzyme, mass spectrometry); Escherichia coli [Khandekar 2000]
- 33517 Da (x * 33517, DNA sequence calculation, x * 34800, recombinant enzyme, SDS-PAGE); Escherichia coli K-12 [Tsay 1992]
- 33889 Da (2 * 33516, amino acid sequence calculation, 2 * 33889, selenomethionine-labeled recombinant enzyme, mass spectrometry); Escherichia coli [Khandekar 2000]
- 34000 Da (x * 34000, recombinant detagged enzyme, SDS-PAGE); Streptococcus pneumoniae [Khandekar 2001]
- 34800 Da (x * 33517, DNA sequence calculation, x * 34800, recombinant enzyme, SDS-PAGE); Escherichia coli K-12 [Tsay 1992]
- 35000 Da (2 * 35000, structural details of the dimer interface region by means of computational modeling, including molecular dynamics simulations, overview); Escherichia coli [Ramamoorthy 2013]
- 35000 Da (x * 35000, recombinant His-tagged enzyme, SDS-PAGE); Xanthomonas oryzae pv. oryzae [Huynh 2009]
- 36000 Da (2 * 36000, recombinant enzyme, SDS-PAGE and gel filtration); Staphylococcus aureus [Qiu 2005]
- 37000 Da (2 * 37000, recombinant His-tagged enzyme, SDS-PAGE); Streptomyces glaucescens [Han 1998]
- 37000 Da (2 * 37000, recombinant enzyme, SDS-PAGE); Staphylococcus aureus [He 2002]
- 37189 Da (1 * 37189, recombinant enzyme, mass spectrometry); Streptomyces peucetius [Bao 1999]
- 38000 Da (gel filtration, recombinant enzyme); Streptomyces peucetius [Bao 1999]
- 40500 Da (2 * 40500, SDS-PAGE); Spinacia oleracea [Clough 1992]
- 42000 Da (2 * 42000, about, DNA sequence calculation); Pisum sativum [Jones 2003]
- 42000 Da (x * 42000, about, amino acid sequence calculation, isozyme KAS III-1, x * 43000, about, amino acid sequence calculation, isozyme KAS III-2); Cuphea hookeriana [Dehesh 2001]
- 42480 Da (x * 42480, calculated); Helianthus annuus [Gonzalez-Mellado 2010]
- 43000 Da (x * 42000, about, amino acid sequence calculation, isozyme KAS III-1, x * 43000, about, amino acid sequence calculation, isozyme KAS III-2); Cuphea hookeriana [Dehesh 2001]
- 43000 Da (x * 43000, recombinant His-tagged enzyme, SDS-PAGE); Mycobacterium tuberculosis [Choi 2000b]
- 63000 Da (gel filtration); Spinacia oleracea [Clough 1992]
- 63000-75000 Da (gel filtration); Pisum sativum [Jones 2003]
- 65000 Da (selenomethionine-labeled recombinant enzyme, gel filtration); Escherichia coli [Khandekar 2000]
- 66700 Da (recombinant enzyme, gel filtration); Staphylococcus aureus [He 2002]
- 68000 Da (gel filtration); Streptomyces toxytricini [Zhang 2019]
- 72000 Da (recombinant His-tagged enzyme, gel filtration); Streptomyces glaucescens [Han 1998]

pH optimum:
- 6 (assay at); Nicotiana tabacum, Brassica napus, Cuphea hookeriana, Spinacia oleracea [Dehesh 2001]
- 6.6-7.7 (recombinant His-tagged enzyme); Streptomyces glaucescens [Han 1998]
- 7 (assay at); Escherichia coli, Bacillus subtilis, Streptococcus pneumoniae, Lactococcus lactis ssp. lactis, Staphylococcus aureus, Escherichia coli K-12, Mycobacterium tuberculosis, Enterococcus faecalis, Francisella tularensis subsp. holarctica [Verwoert 1995, Choi 2000a, Khandekar 2001, Lai 2003, Qiu 2005, Khandekar 2000, Tsay 1992, Heath 1996, Choi 2000b, Nie 2005, Davies 2000, Li 2009, Wen 2009, Li 2014]
- 7 (assay at, condensation activity); Mycobacterium tuberculosis [Brown 2005]
- 7 (condensation assay at); Mycobacterium tuberculosis [Veyron-Churlet 2009]
- 7.2 (assay at); Streptomyces peucetius, Staphylococcus aureus [Bao 1999, He 2002, He 2004]
- 7.3 (assay at); Escherichia coli [He 2004]
- 7.5 (assay at); Synechococcus sp. [Kuo 2014]
- 7.5 (decarboxylation assay at); Mycobacterium tuberculosis [Veyron-Churlet 2009]
- 7.6; Pisum sativum [Jones 2003]
- 7.6 (assay at); Cuphea wrightii [Abbadi 2000a, Abbadi 2000b]
- 8 (assay at); Spinacia oleracea, Perilla frutescens, Escherichia coli K-12 [Clough 1992, Hwang 2000, Lee 2009a, Lee 2009b]
- 8 (assay at, decarboxylation activity); Mycobacterium tuberculosis [Brown 2005]

Temperature optimum:
- 10-30 °C (assay at); Listeria monocytogenes [Singh 2009]
- 22 °C (assay at room temperature); Streptomyces peucetius [Bao 1999]
- 23 °C (assay at); Staphylococcus aureus [He 2004]
- 23-25 °C (assay at room temperature); Synechococcus sp. [Kuo 2014]
- 25 °C (assay at); Escherichia coli [Verwoert 1995]
- 30 °C (assay at); Streptomyces glaucescens, Staphylococcus aureus, Escherichia coli, Cuphea wrightii, Perilla frutescens, Nicotiana tabacum, Brassica napus, Cuphea hookeriana, Spinacia oleracea, Cuphea lanceolata, Pisum sativum [Han 1998, He 2002, Qiu 2005, He 2004, Abbadi 2000a, Hwang 2000, Abbadi 2000b, Dehesh 2001, Brueck 1996, Jones 2003]
- 32 °C (assay at); Spinacia oleracea [Clough 1992]
- 37 °C (assay at); Bacillus subtilis, Lactococcus lactis ssp. lactis, Mycobacterium tuberculosis, Escherichia coli, Escherichia coli K-12, Francisella tularensis subsp. holarctica [Choi 2000a, Lai 2003, Brown 2005, Khandekar 2000, Tsay 1992, Heath 1996, Choi 2000b, Davies 2000, Wen 2009, Li 2014]
- 37 °C (condensation and decarboxylation assays at); Mycobacterium tuberculosis [Veyron-Churlet 2009]

pI:
- 4.85 (DNA sequence calculation); Escherichia coli K-12 [Tsay 1992]
- 5.1 (isoelectric focusing, recombinant enzyme); Escherichia coli [Khandekar 2000]
- 5.9 (isozyme KAS III-2, amino acid sequence calculation); Cuphea hookeriana [Dehesh 2001]
- 6.2 (amino acid sequence calculation); Perilla frutescens [Hwang 2000]
- 6.4 (amino acid sequence calculation); Perilla frutescens [Hwang 2000]
- 6.6 (calculated); Helianthus annuus [Gonzalez-Mellado 2010]
- 6.8 (isozyme KAS III-1, amino acid sequence calculation); Cuphea hookeriana [Dehesh 2001]

Thermal stability:
- 50 °C (unfolding of the recombinant selenomethionine-labeld enzyme starts above); Escherichia coli [Khandekar 2000]
- 70 °C (about, Tm, recombinant selenomethionine-labeld enzyme); Escherichia coli [Khandekar 2000]

Stability:
- 0.01% Triton X-100 is essential for enzyme stability during purification; Spinacia oleracea [Clough 1992]

Storage:
- -80°C, purified enzyme, 20 mM Tris buffer, 1 mM DTT, 20% glycerol, 0.01% Triton X-100, several weeks with slight loss of activity; Spinacia oleracea [Clough 1992]

Crystal structure:
- 15 mg/ml purified enzyme in 20 mM Tris, pH 8.0, 3 mM DTT, 100 mM NaCl, 10% glycerol, X-ray diffraction structure determination and analysis at 2.0 A resolution; Staphylococcus aureus [Qiu 2005]
- apoenzyme or mutant enzymes C155A, C264A and C155A/C264A in complex with octanoyl-CoA, using PEG3350 as a precipitant and Tris HCl buffer (pH 7.0-8.0) and 0.1 M calcium acetate; Acinetobacter baumannii [Lee 2018]
- crystallization of the mtFabH/decyl-CoA disulfide is achieved using the hanging-drop vapour-diffusion technique. The active site cysteine in both subunits of the wild type mtFabH dimer is able to react with either a dodecanoyl-CoA substrate or a decyl-CoA disulfide inhibitor; Mycobacterium tuberculosis [Sachdeva 2008a]
- cyrstals of ecFabH and the ecFabH/methyl-CoA disulfide complex are obtained by the hanging drop method; Escherichia coli [Alhamadsheh 2007b]
- enzyme in complex with inhibitor CoA methyldisulfide; Escherichia coli [Alhamadsheh 2007c]
- hanging-drop vapor diffusion method, crystal structures of mtFabH and C112A mtFabH with 1; Mycobacterium tuberculosis [Sachdeva 2008b]
- mapping of the Thr45 phosphorylation site on the mtFabH crystal structure, overview; Mycobacterium tuberculosis [Veyron-Churlet 2009]
- purified FabH as apoenzyme or ligand-bound complex, X-ray diffraction structure determination and analysis at 1.46 A resolution; Escherichia coli [Qiu 2001]
- purified FabH as apoenzyme or with bound acetyl-CoA, structure and reaction mechanism modeling; Escherichia coli [Qiu 1999]
- purified FabH, sitting drop vapour diffusion method, 2 crystal forms; Escherichia coli [Janson 2000]
- purified FabH, X-ray diffraction structure determination and analysis at 2.1 A resolution; Mycobacterium tuberculosis [Scarsdale 2001]
- purified recombinant enzyme in apoform or as acetylated enzyme, hanging drop vapour diffusion technique, mixing of 0.0015 ml of 20 mg/ml protein solution with an equal amount of reservoir solution, containing 10% propan-2-ol, 0.1 M HEPES, pH 7.5, 15% glycerol, 24% PEG 4000, and equilibration against 0.3 ml of reservoir solution, 13°C, acetylated-YpFabH by co-crystallisation with acetyl-CoA at a molar ratio of 5:5:1 of acetyl-CoA-malonyl-CoA-YpFabH at 10 mg/ml protein, X-ray diffraction structure determination and analysis at 18-2.2 A resolution, molecular replacement using the enzyme structure of Escherichia coli, PDB ID 1HN9, as search model; Yersinia pestis [Nanson 2015]
- purified recombinant enzyme in complex with lauroyl-CoA, X-ray diffraction structure determination and analysis at 1.85-2.3 A resolution, modeling; Mycobacterium tuberculosis [Musayev 2005]
- purified recombinant free enzyme, hanging drop vapour diffusion method, 20 mg/ml protein at 15°C with 0.2 M lithium sulfate, 0.1 M Bis-Tris, pH 6.5, 25% PEG 3350, enzyme mutant D36A/E37A with 2-[4-(3,5-dimethylpiperidin-1-yl)-3-phenoxybenzoylamino]benzoic acid, in 25% PEG 3350, 0.2 M ammonium sulfate, and 0.1 M Bis-Tris, pH 5.5, X-ray diffraction structure determination and analysis at 1.8 A resolution; Enterococcus faecalis [Nie 2005]
- purified recombinant His-tagged KASIII, by sitting-drop vapour-diffusion method, 4 mg/ml proteinin 25 mM Tris-HCl, pH 7.5, 20% glycerol, 3 mM 2-mercaptoethanol, 1 M NaCl is mixed with precipitatnt solution containing 0.1 M HEPES, pH 7.2, 30% PEG 6000, 5% 2-methyl-2,4-pentanediol and 3% D-galactose, X-ray diffraction structure determination and analysis at 2.05 A resolution; Xanthomonas oryzae pv. oryzae [Huynh 2009]
- purified recombinant His-tagged, selenomethionine-labeled wild-type enzyme, hanging drop vapour diffusion method, 15 mg/ml protein in 20 mM Tris, pH 7.4, 1 mM EDTA, and 1 mM DTT, crystallization solution contains 1.8-2.0 M ammonium acetate, 2% PEG 400, 0.1 M HEPES, pH 7.5, X-ray diffraction structure determination and analysis at 1.8-2.5 A resolution, modeling; Escherichia coli [Davies 2000]
- purified recombinant mutant enzymes R46A/R161A and W42A/R163A, 0.003 ml R46A/R161A solution containing 20 mg/ml protein, 20 mM Tris-HCl, pH 7.5, 0.5 M NaCl, 2 mM 2-mercaptoethanol, 10% glycerol, mixed with 0.001 ml of crystallization solution containing 0.1 M HEPES, pH 7.5, 10% v/v isopropyl alcohol, 20% w/v PEG 4000, for the W42A/R163A solution 0.002 ml of protein solution is mixed with 0.001 ml of crystallization solution containing 0.2 M ammonium sulfate, and 30% w/v PEG 8000, X-ray diffraction structure determination and analysis at 2.0-2.65 A resolution; Mycobacterium tuberculosis [Brown 2005]
- purified recombinant selenomethionine-labeled enzyme, 0.002 ml of 13 mg/ml protein in 20 mM Tris, pH 7.5, 50 mM NaCl, 10 mM DTT, and 4 mM acetyl-CoA, versus 0.002 ml reservoir solution containing 12-14% PEG 4000, 40 mM Bis-Tris propane, pH 7.0, and 80 mM magnesium acetate, overnight, X-ray diffraction structure determination and analysis at 1.9 A resolution; Escherichia coli [Khandekar 2000]
- sitting-drop vapor-diffusion method, pH 9.0, 10% PEG 200, 18% PEG 8000; Micrococcus luteus [Pereira 2012]

Enzyme: EC 2.3.1.180: beta-ketoacyl-[acyl-carrier-protein] synthase III.

References:
[Clough 1992] Clough, R.; Matthis, A.L.; Barnum, S.R.; Jaworski, J.G. Purification and characterization of 3-ketoacyl-acyl carrier protein synthase III from spinach. A condensing enzyme utilizing acetyl-coenzyme A to initiate fatty acid synthesis (1992), J. Biol. Chem., 267, 20992-20998.
[Verwoert 1995] Verwoert, I.I.G.S.; van der Linden, K.H.; Walsh, M.C.; Nijkamp, H.J.J.; Stuitje, A.R. Modification of Brassica napus seed oil by expression of the Escherichia coli fabH gene, encoding 3-ketoacyl-acyl carrier protein synthase III (1995), Plant Mol. Biol., 27, 875-886.
[Han 1998] Han, L.; Lobo, S.; Reynolds, K.A. Characterization of beta-ketoacyl-acyl carrier protein synthase III from Streptomyces glaucescens and its role in initiation of fatty acid biosynthesis (1998), J. Bacteriol., 180, 4481-4486.
[Bao 1999] Bao, W.; Sheldon, P.J.; Hutchinson, C.R. Purification and properties of the Streptomyces peucetius DpsC beta-ketoacyl:acyl carrier protein synthase III that specifies the propionate-starter unit for type II polyketide biosynthesis (1999), Biochemistry, 38, 9752-9757.
[Choi 2000a] Choi, K.H.; Heath, R.J.; Rock, C.O. beta-ketoacyl-acyl carrier protein synthase III (FabH) is a determining factor in branched-chain fatty acid biosynthesis (2000), J. Bacteriol., 182, 365-370.
[Khandekar 2001] Khandekar, S.S.; Gentry, D.R.; Van Aller, G.S.; Warren, P.; Xiang, H.; Silverman, C.; Doyle, M.L.; Chambers, P.A.; Konstantinidis, A.K.; Brandt, M.; Daines, R.A.; Lonsdale, J.T. Identification, substrate specificity, and inhibition of the Streptococcus pneumoniae beta-ketoacyl-acyl carrier protein synthase III (FabH) (2001), J. Biol. Chem., 276, 30024-30030.
[He 2002] He, X.; Reynolds, K.A. Purification, characterization, and identification of novel inhibitors of the beta-ketoacyl-acyl carrier protein synthase III (FabH) from Staphylococcus aureus (2002), Antimicrob. Agents Chemother., 46, 1310-1318.
[Lai 2003] Lai, C.Y.; Cronan, J.E. beta-Ketoacyl-acyl carrier protein synthase III (FabH) is essential for bacterial fatty acid synthesis (2003), J. Biol. Chem., 278, 51494-51503.
[Brown 2005] Brown, A.K.; Sridharan, S.; Kremer, L.; Lindenberg, S.; Dover, L.G.; Sacchettini, J.C.; Besra, G.S. Probing the mechanism of the Mycobacterium tuberculosis beta-ketoacyl-ACP synthase III mtFabH: Factors influencing catalysis and substrate specificity (2005), J. Biol. Chem., 280, 32539-32547.
[Musayev 2005] Musayev, F.; Sachdeva, S.; Scarsdale, J.N.; Reynolds, K.A.; Wright, H.T. Crystal structure of a substrate complex of Mycobacterium tuberculosis beta-ketoacyl-acyl carrier protein synthase III (FabH) with lauroyl-coenzyme A (2005), J. Mol. Biol., 346, 1313-1321.
[Qiu 2005] Qiu, X.; Choudhry, A.E.; Janson, C.A.; Grooms, M.; Daines, R.A.; Lonsdale, J.T.; Khandekar, S.S. Crystal structure and substrate specificity of the beta-ketoacyl-acyl carrier protein synthase III (FabH) from Staphylococcus aureus (2005), Protein Sci., 14, 2087-2094.
[Janson 2000] Janson, C.A.; Konstantinidis, A.K.; Lonsdale, J.T.; Qiu, X. Crystallization of Escherichia coli beta-ketoacyl-ACP synthase III and the use of a dry flash-cooling technique for data collection (2000), Acta Crystallogr. Sect. D, 56, 747-748.
[He 2004] He, X.; Reeve, A.M.; Desai, U.R.; Kellogg, G.E.; Reynolds, K.A. 1,2-dithiole-3-ones as potent inhibitors of the bacterial 3-ketoacyl acyl carrier protein synthase III (FabH) (2004), Antimicrob. Agents Chemother., 48, 3093-3102.
[Nomura 2004] Nomura, C.T.; Taguchi, K.; Taguchi, S.; Doi, Y. Coexpression of genetically engineered 3-ketoacyl-ACP synthase III (fabH) and polyhydroxyalkanoate synthase (phaC) genes leads to short-chain-length-medium-chain-length polyhydroxyalkanoate copolymer production from glucose in Escherichia coli JM109 (2004), Appl. Environ. Microbiol., 70, 999-1007.
[Khandekar 2000] Khandekar, S.S.; Konstantinidis, A.K.; Silverman, C.; Janson, C.A.; McNulty, D.E.; Nwagwu, S.; Van Aller, G.S.; Doyle, M.L.; Kane, J.F.; Qiu, X.; Lonsdale, J. Expression, purification, and crystallization of the Escherichia coli selenomethionyl beta-ketoacyl-acyl carrier protein synthase III (2000), Biochem. Biophys. Res. Commun., 270, 100-107.
[Abbadi 2000a] Abbadi, A.; Brummel, M.; Schutt, B.S.; Slabaugh, M.B.; Schuch, R.; Spener, F. Reaction mechanism of recombinant 3-oxoacyl-(acyl-carrier-protein) synthase III from Cuphea wrightii embryo, a fatty acid synthase type II condensing enzyme (2000), Biochem. J., 345, 153-160.
[Tsay 1992] Tsay, J.T.; Oh, W.; Larson, T.J.; Jackowski, S.; Rock, C.O. Isolation and characterization of the beta-ketoacyl-acyl carrier protein synthase III gene (fabH) from Escherichia coli K-12 (1992), J. Biol. Chem., 267, 6807-6814.
[Heath 1996] Heath, R.J.; Rock, C.O. Inhibition of beta-ketoacyl-acyl carrier protein synthase III (FabH) by acyl-acyl carrier protein in Escherichia coli (1996), J. Biol. Chem., 271, 10996-11000.
[Qiu 1999] Qiu, X.; Janson, C.A.; Konstantinidis, A.K.; Nwagwu, S.; Silverman, C.; Smith, W.W.; Khandekar, S.; Lonsdale, J.; Abdel-Meguid, S.S. Crystal structure of beta-ketoacyl-acyl carrier protein synthase III. A key condensing enzyme in bacterial fatty acid biosynthesis (1999), J. Biol. Chem., 274, 36465-36471.
[Choi 2000b] Choi, K.H.; Kremer, L.; Besra, G.S.; Rock, C.O. Identification and substrate specificity of beta-ketoacyl (acyl carrier protein) synthase III (mtFabH) from Mycobacterium tuberculosis (2000), J. Biol. Chem., 275, 28201-28207.
[Scarsdale 2001] Scarsdale, J.N.; Kazanina, G.; He, X.; Reynolds, K.A.; Wright, H.T. Crystal structure of the Mycobacterium tuberculosis beta-ketoacyl-acyl carrier protein synthase III (2001), J. Biol. Chem., 276, 20516-20522.
[Nie 2005] Nie, Z.; Perretta, C.; Lu, J.; Su, Y.; Margosiak, S.; Gajiwala, K.S.; Cortez, J.; Nikulin, V.; Yager, K.M.; Appelt, K.; Chu, S. Structure-based design, synthesis, and study of potent inhibitors of beta-ketoacyl-acyl carrier protein synthase III as potential antimicrobial agents (2005), J. Med. Chem., 48, 1596-1609.
[Qiu 2001] Qiu, X.; Janson, C.A.; Smith, W.W.; Head, M.; Lonsdale, J.; Konstantinidis, A.K. Refined structures of beta-ketoacyl-acyl carrier protein synthase III (2001), J. Mol. Biol., 307, 341-356.
[Hwang 2000] Hwang, S.K.; Hwang, Y.S. Molecular cloning and functional expression of Perilla frutescens 3-ketoacyl-(acyl carrier protein) synthase III (2000), Mol. Cells, 10, 375-381.
[Abbadi 2000b] Abbadi, A.; Brummel, M.; Spener, F. Knockout of the regulatory site of 3-ketoacyl-ACP synthase III enhances short- and medium-chain acyl-ACP synthesis (2000), Plant J., 24, 1-9.
[Dehesh 2001] Dehesh, K.; Tai, H.; Edwards, P.; Byrne, J.; Jaworski, J.G. Overexpression of 3-ketoacyl-acyl-carrier protein synthase IIIs in plants reduces the rate of lipid synthesis (2001), Plant Physiol., 125, 1103-1114.
[Brueck 1996] Brueck, F.M.; Brummel, M.; Schuch, R.; Spener, F. In-vitro evidence for feed-back regulation of beta-ketoacyl-acyl carrier protein synthase III in medium-chain fatty acid biosynthesis (1996), Planta, 198, 271-278.
[Jones 2003] Jones, A.L.; Gane, A.M.; Herbert, D.; Willey, D.L.; Rutter, A.J.; Kille, P.; Dancer, J.E.; Harwood, J.L. beta-Ketoacyl-acyl carrier protein synthase III from pea (Pisum sativum L.): properties, inhibition by a novel thiolactomycin analogue and isolation of a cDNA clone encoding the enzyme (2003), Planta, 216, 752-761.
[Davies 2000] Davies, C.; Heath, R.J.; White, S.W.; Rock, C.O. The 1.8 A crystal structure and active-site architecture of beta-ketoacyl-acyl carrier protein synthase III (FabH) from Escherichia coli (2000), Structure, 8, 185-195.
[Sachdeva 2008a] Sachdeva, S.; Musayev, F.; Alhamadsheh, M.M.; Neel Scarsdale, J.; Tonie Wright, H.; Reynolds, K.A. Probing reactivity and substrate specificity of both subunits of the dimeric Mycobacterium tuberculosis FabH using alkyl-CoA disulfide inhibitors and acyl-CoA substrates (2008), Bioorg. Chem., 36, 85-90.
[Alhamadsheh 2007b] Alhamadsheh, M.M.; Musayev, F.; Komissarov, A.A.; Sachdeva, S.; Wright, H.T.; Scarsdale, N.; Florova, G.; Reynolds, K.A. Alkyl-CoA disulfides as inhibitors and mechanistic probes for FabH enzymes (2007), Chem. Biol., 14, 513-524.
[Sachdeva 2008b] Sachdeva, S.; Musayev, F.N.; Alhamadsheh, M.M.; Scarsdale, J.N.; Wright, H.T.; Reynolds, K.A. Separate entrance and exit portals for ligand traffic in Mycobacterium tuberculosis FabH (2008), Chem. Biol., 15, 402-412.
[Huynh 2009] Huynh, K.H.; Natarajan, S.; Song, N.H.; Ngo, P.T.; Ahn, Y.J.; Kim, J.G.; Lee, B.M.; Eo, Y.D.; Kang, L.W. Cloning, expression, crystallization and preliminary X-ray crystallographic analysis of beta-ketoacyl-ACP synthase III (FabH) from Xanthomonas oryzae pv. oryzae (2009), Acta Crystallogr. Sect. F, 65, 460-462.
[Matsumoto 2009] Matsumoto, K.; Murata, T.; Nagao, R.; Nomura, C.T.; Arai, S.; Arai, Y.; Takase, K.; Nakashita, H.; Taguchi, S.; Shimada, H. Production of short-chain-length/medium-chain-length polyhydroxyalkanoate (PHA) copolymer in the plastid of Arabidopsis thaliana using an engineered 3-ketoacyl-acyl carrier protein synthase III (2009), Biomacromolecules, 10, 686-690.
[Lee 2009a] Lee, J.Y.; Jeong, K.W.; Lee, J.U.; Kang, D.I.; Kim, Y. Novel E. coli beta-ketoacyl-acyl carrier protein synthase III inhibitors as targeted antibiotics (2009), Bioorg. Med. Chem., 17, 1506-1513.
[Lee 2009b] Lee, J.Y.; Jeong, K.W.; Shin, S.; Lee, J.U.; Kim, Y. Antimicrobial natural products as beta-ketoacyl-acyl carrier protein synthase III inhibitors (2009), Bioorg. Med. Chem., 17, 5408-5413.
[Li 2009] Li, H.Q.; Shi, L.; Li, Q.S.; Liu, P.G.; Luo, Y.; Zhao, J.; Zhu, H.L. Synthesis of C(7) modified chrysin derivatives designing to inhibit beta-ketoacyl-acyl carrier protein synthase III (FabH) as antibiotics (2009), Bioorg. Med. Chem., 17, 6264-6269.
[Singh 2009] Singh, A.K.; Zhang, Y.M.; Zhu, K.; Subramanian, C.; Li, Z.; Jayaswal, R.K.; Gatto, C.; Rock, C.O.; Wilkinson, B.J. FabH selectivity for anteiso branched-chain fatty acid precursors in low-temperature adaptation in Listeria monocytogenes (2009), FEMS Microbiol. Lett., 301, 188-192.
[Veyron-Churlet 2009] Veyron-Churlet, R.; Molle, V.; Taylor, R.C.; Brown, A.K.; Besra, G.S.; Zanella-Cleon, I.; Fuetterer, K.; Kremer, L. The Mycobacterium tuberculosis beta-ketoacyl-acyl carrier protein synthase III activity is inhibited by phosphorylation on a single threonine residue (2009), J. Biol. Chem., 284, 6414-6424.
[Wen 2009] Wen, L.; Chmielowski, J.N.; Bohn, K.C.; Huang, J.K.; Timsina, Y.N.; Kodali, P.; Pathak, A.K. Functional expression of Francisella tularensis FabH and FabI, potential antibacterial targets (2009), Protein Expr. Purif., 65, 83-91.
[Pereira 2012] Pereira, J.H.; Goh, E.B.; Keasling, J.D.; Beller, H.R.; Adams, P.D. Structure of FabH and factors affecting the distribution of branched fatty acids in Micrococcus luteus (2012), Acta Crystallogr. Sect. D, 68, 1320-1328.
[Mueller 2012] Mueller, A.P.; Nomura, C.T. Mutations to the active site of 3-ketoacyl-ACP synthase III (FabH) increase polyhydroxyalkanoate biosynthesis in transgenic Escherichia coli (2012), J. Biosci. Bioeng., 113, 300-306.
[Gonzalez-Mellado 2010] Gonzalez-Mellado, D.; von Wettstein-Knowles, P.; Garces, R.; Martinez-Force, E. The role of beta-ketoacyl-acyl carrier protein synthase III in the condensation steps of fatty acid biosynthesis in sunflower (2010), Planta, 231, 1277-1289.
[Wang 2013] Wang, Y.; Ma, S. Recent advances in inhibitors of bacterial fatty acid synthesis type II (FASII) system enzymes as potential antibacterial agents (2013), ChemMedChem, 8, 1589-1608.
[Li 2014] Li, J.R.; Li, D.D.; Wang, R.R.; Sun, J.; Dong, J.J.; Du, Q.R.; Fang, F.; Zhang, W.M.; Zhu, H.L. Design and synthesis of thiazole derivatives as potent FabH inhibitors with antibacterial activity (2014), Eur. J. Med. Chem., 75, 438-447.
[Ramamoorthy 2013] Ramamoorthy, D.; Turos, E.; Guida, W.C. Identification of a new binding site in E. coli FabH using molecular dynamics simulations: validation by computational alanine mutagenesis and docking studies (2013), J. Chem. Inf. Model., 53, 1138-1156.
[Shamim 2015] Shamim, A.; Abbasi, S.W.; Azam, S.S. Structural and dynamical aspects of Streptococcus gordonii FabH through molecular docking and MD simulations (2015), J. Mol. Graph. Model., 60, 180-196.
[Kuo 2014] Kuo, J.; Khosla, C. The initiation ketosynthase (FabH) is the sole rate-limiting enzyme of the fatty acid synthase of Synechococcus sp. PCC 7002 (2014), Metab. Eng., 22, 53-59.
[Nanson 2015] Nanson, J.D.; Himiari, Z.; Swarbrick, C.M.; Forwood, J.K. Structural characterisation of the beta-ketoacyl-acyl carrier protein synthases, FabF and FabH, of Yersinia pestis (2015), Sci. Rep., 5, 14797.
[Abugrain 2017] Abugrain, M.E.; Brumsted, C.J.; Osborn, A.R.; Philmus, B.; Mahmud, T. A highly promiscuous beta-ketoacyl-ACP synthase (KAS) III-like protein is involved in pactamycin biosynthesis (2017), ACS Chem. Biol., 12, 362-366 .
[Zhang 2019] Zhang, D.; Zhang, F.; Liu, W. A KAS-III heterodimer in lipstatin biosynthesis nondecarboxylatively condenses C8 and C14 fatty acyl-CoA substrates by a variable mechanism during the establishment of a C22 aliphatic skeleton (2019), J. Am. Chem. Soc., 141, 3993-4001 .
[Cao 2016] Cao, W.; Ma, W.; Zhang, B.; Wang, X.; Chen, K.; Li, Y.; Ouyang, P. Improved pinocembrin production in Escherichia coli by engineering fatty acid synthesis (2016), J. Ind. Microbiol. Biotechnol., 43, 557-566 .
[Lee 2018] Lee, W.C.; Jeong, M.C.; Lee, Y.; Kwak, C.; Lee, J.Y.; Kim, Y. Structure and substrate specificity of beta-ketoacyl-acyl carrier protein synthase III from Acinetobacter baumannii (2018), Mol. Microbiol., 108, 567-577 .
[Alhamadsheh 2007c] Alhamadsheh, M.; Musayev, F.; Komissarov, A.; Sachdeva, S.; Wright, H.; Scarsdale, N.; Florova, G.; Reynolds, K. Alkyl-CoA disulfides as inhibitors and mechanistic probes for FabH enzymes (2007), Chem. Biol., 14, 513-524 .
[Choi 2000c] Choi, K.; Heath, R.; Rock, C. beta-Ketoacyl-acyl carrier protein synthase III (FabH) is a determining factor in branched-chain fatty acid biosynthesis (2000), J. Bacteriol., 182, 365-370 .